Caption: Proposed in vitro metabolic biotransformation pathway for CCT241736 in human. Bold arrows represent predominance of these metabolic pathways. Dotted arrows and asterisked enzymes represent postulated secondary metabolic pathways based on known metabolite structures and primary biotransformations.
Paper: Metabolism of the dual FLT-3/Aurora kinase inhibitor CCT241736 in preclinical and human in vitro models: Implication for the choice of toxicology species. Francesca L. Wood, et al. Eur J Pharm Sci. 2019 Nov 1;139:104899. PMC6892276, F4
Pathway figure: Proposed in vitro metabolic biotransformation pathway for CCT241736 in human
